Pathway figure: Immune responses induced by DNA damage response (DDR)
Paper: DNA Repair and Signaling in Immune-Related Cancer Therapy. Sangeeta Kakoti, et al. Front Mol Biosci. 2020;7:205. PMC7506057, F2
Candidate Homo sapiens genes, from OCR of the figure and alias matching: ATR, ANTXR1, MMAB, SERPINA2, CHEK1, IFNA1, CD274

Caption: Immune responses induced by DNA damage response (DDR). Radiotherapy (RT)/chemotherapy change the immune microenvironment to be advantageous in combination with immune checkpoint inhibitors. Three types of immune responses are included in these responses: (1) neoantigen production induced by mutations in gene loci and the induction of HLA class I (HLA)-neoantigen complex expression, (2) PD-L1 upregulation via DNA damage signals, and (3) the accumulation of cytoplasmic DNA and activation of the cGAS/STING pathway.
